mir-2 (WB:WBGene00003261)
Organism: Caenorhabditis elegans
Type: Gene Ontology causal activity model

Annotated activities:
- mir-2 has mRNA base-pairing post-transcriptional repressor activity [GO_REF:0000024]
- mir-2 acts in regulatory ncRNA-mediated post-transcriptional gene silencing [GO_REF:0000024]
Other statements:
- mir-2 (part of RISC complex) [GO_REF:0000024]